Reaction catalysed:
- 3-[(1-carboxyvinyl)-oxy]benzoate + S-adenosyl-L-methionine + H2O = 6-amino-6-deoxyfutalosine + hydrogencarbonate + L-methionine + H(+)
Rhea reactions: 3-[(1-carboxyvinyl)-oxy]benzoate + S-adenosyl-L-methionine + H2O = 6-amino-6-deoxyfutalosine + hydrogencarbonate + L-methionine + H(+) (RHEA:33075)
Cofactors recorded on its proteins: [4Fe-4S] cluster (2)
Pathways recorded on its proteins:
- Quinol/quinone metabolism; menaquinone biosynthesis (2)

Swiss-Prot proteins (2 in 2 organisms):
- Streptomyces coelicolor (strain ATCC BAA-471 / A3(2) / M145): mqnE (Q8CJT5)
- Thermus thermophilus (strain ATCC 27634 / DSM 579 / HB8): mqnE (Q5SK48)

This is EC 2.5.1.120, aminodeoxyfutalosine synthase.
Other names: AFL synthase; aminofutalosine synthase
Class: Transferases (EC 2.-.-.-) > Transferring alkyl or aryl groups, other than methyl groups (EC 2.5.-.-) > Transferring alkyl or aryl groups, other than methyl groups (EC 2.5.1.-)
Comments:
- This enzyme is a member of the 'AdoMet radical' (radical SAM) family.
- S-adenosyl-L-methionine acts as both a radical generator and as the source of the transferred adenosyl group.
- The enzyme, found in several bacterial species, is part of the futalosine pathway for menaquinone biosynthesis.
